Type: protein
Organism: Homo sapiens

Curated causal relations that act on it:
YY1 (Transcriptional repressor protein YY1) increases the expression of [this protein] by transcriptional regulation (indirect).
  Evidence (PMID 9092564; Homo sapiens): Mutation of both YY1 sites eliminates most of the promoter activity. Mutation at the upstream YY1 site significantly reduces the efficiency of transcript initiation at the major start site and thus plays the dominant role in [this protein] regulation.

Regulated entity: COX7C
Identifier: P15954
Protein name: Cytochrome c oxidase subunit 7C, mitochondrial